Participants:
- O-acetyl-L-serine [O-acetyl-L-serine zwitterion] (inside): CHEBI:58340; formula C5H9NO4, charge 0; SMILES CC(=O)OC[C@H]([NH3+])C(=O)[O-]
- O-acetyl-L-serine [O-acetyl-L-serine zwitterion] (outside): CHEBI:58340; formula C5H9NO4, charge 0; SMILES CC(=O)OC[C@H]([NH3+])C(=O)[O-]
Reaction SMILES (left to right): CC(=O)OC[C@H]([NH3+])C(=O)[O-]>>CC(=O)OC[C@H]([NH3+])C(=O)[O-]
Status: approved, transport across a membrane, chemically balanced.

Enzymes curated in Swiss-Prot (17 proteins, 17 organisms):
- Escherichia coli (strain K12): eamB, Cysteine/O-acetylserine efflux protein (P38101; physiological direction left-to-right; experimental; PMID:12562784)
- Escherichia coli (strain UTI89 / UPEC): eamB, Cysteine/O-acetylserine efflux protein (Q1R8F4; physiological direction left-to-right; by similarity)
- Escherichia coli O139:H28 (strain E24377A / ETEC): eamB, Cysteine/O-acetylserine efflux protein (A7ZQ23; physiological direction left-to-right; by similarity)
- Escherichia coli O157:H7: eamB, Cysteine/O-acetylserine efflux protein (Q8XA19; physiological direction left-to-right; by similarity)
- Escherichia coli O1:K1 / APEC: eamB, Cysteine/O-acetylserine efflux protein (A1AEA8; physiological direction left-to-right; by similarity)
- Escherichia coli O6:H1 (strain CFT073 / ATCC 700928 / UPEC): eamB, Cysteine/O-acetylserine efflux protein (Q8FF11; physiological direction left-to-right; by similarity)
- Escherichia coli O6:K15:H31 (strain 536 / UPEC): eamB, Cysteine/O-acetylserine efflux protein (Q0TER0; physiological direction left-to-right; by similarity)
- Escherichia coli O9:H4 (strain HS): eamB, Cysteine/O-acetylserine efflux protein (A8A390; physiological direction left-to-right; by similarity)
- Klebsiella pneumoniae subsp. pneumoniae (strain ATCC 700721 / MGH 78578): eamB, Cysteine/O-acetylserine efflux protein (A6T515; physiological direction left-to-right; by similarity)
- Salmonella choleraesuis (strain SC-B67): eamB, Cysteine/O-acetylserine efflux protein (Q57L56; physiological direction left-to-right; by similarity)
- Salmonella paratyphi A (strain ATCC 9150 / SARB42): eamB, Cysteine/O-acetylserine efflux protein (Q5PNB4; physiological direction left-to-right; by similarity)
- Salmonella typhi: eamB, Cysteine/O-acetylserine efflux protein (Q8Z4J7; physiological direction left-to-right; by similarity)
- Salmonella typhimurium (strain LT2 / SGSC1412 / ATCC 700720): eamB, Cysteine/O-acetylserine efflux protein (Q8ZMX5; physiological direction left-to-right; by similarity)
- Shigella boydii serotype 4 (strain Sb227): eamB, Cysteine/O-acetylserine efflux protein (Q31XQ6; physiological direction left-to-right; by similarity)
- Shigella flexneri: eamB, Cysteine/O-acetylserine efflux protein (Q83K22; physiological direction left-to-right; by similarity)
- Shigella flexneri serotype 5b (strain 8401): eamB, Cysteine/O-acetylserine efflux protein (Q0T1S8; physiological direction left-to-right; by similarity)
- Shigella sonnei (strain Ss046): eamB, Cysteine/O-acetylserine efflux protein (Q3YYT7; physiological direction left-to-right; by similarity)

Literature: PMID:12562784

These participants make up RHEA:29659: O-acetyl-L-serine(in) = O-acetyl-L-serine(out)
Cross-references: EcoCyc RXN0-1923; MetaCyc RXN0-1923
